Acmsd (MGI:MGI:2386323)
GO-CAM causal activity model. Organism: Mus musculus.

Annotated activities:
- Acmsd has aminocarboxymuconate-semialdehyde decarboxylase activity [sequence orthology: PMID 12140278]
- Acmsd acts causally upstream of or within quinolinate metabolic process [sequence orthology: PMID 12140278]